MNXR104846: Threonine synthase

Reaction: O-phospho-L-homoserine + H2O = L-threonine + phosphate
Mass and charge balanced.
Compounds:
- O-phospho-L-homoserine (MNXM1334; chebi:57590), C4H8NO6P, charge -2, SMILES [NH3+][C@@H](CCOP(=O)([O-])[O-])C(=O)[O-]
- H2O (WATER; mnx:WATER), H2O, charge 0, SMILES [H]O[H]
- L-threonine (MNXM142; chebi:57926), C4H9NO3, charge 0, SMILES C[C@@H](O)[C@H]([NH3+])C(=O)[O-]
- phosphate (MNXM9; chebi:43474), HO4P, charge -2, SMILES [H]OP(=O)([O-])[O-]
EC numbers: 4.2.3.1 (threonine synthase); 4.2.99.2 (Transferred entry: 4.2.3.1)

The same reaction in each source database:
- BiGG THRS (Threonine synthase): Phosphate + L-Threonine = H2O H2O + O-Phospho-L-homoserine
- BiGG THRS_1 (Threonine synthase): Phosphate + L-Threonine = H2O H2O + O-Phospho-L-homoserine
- BiGG THRS_2 (Threonine synthase): H+ + Phosphate + L-Threonine = H2O H2O + O-Phospho-L-homoserine
- KEGG R01466 (O-phospho-L-homoserine phosphate-lyase (adding water;L-threonine-forming)): O-Phospho-L-homoserine + H2O <=> L-Threonine + Orthophosphate
- MetaCyc THRESYN-RXN: O-phospho-L-homoserine + H2O => phosphate + L-threonine
- Rhea 10840: O-phospho-L-homoserine + H2O = L-threonine + phosphate
- SABIO-RK 1642: H2O + O-Phospho-L-homoserine = Phosphate + L-Threonine
- ModelSEED rxn01069 (O-phospho-L-homoserine phosphate-lyase (adding water;L-threonine-forming); O-Phospho-L-homoserine phospho-lyase (adding water); O-phospho-L-homoserine phosphate-lyase (adding water, L-threonine-forming); O-phospho-L-homoserine phospho-lyase (adding water); R01466; threonine synthase; threonine synthetase; threoninesynthase): H2O + O-Phospho-L-homoserine = Phosphate + L-Threonine
- ModelSEED rxn29012 (THRESYN-RXN.d; O-Phospho-L-homoserine phospho-lyase (adding water); O-phospho-L-homoserine phosphate-lyase (adding water, L-threonine-forming); O-phospho-L-homoserine phosphate-lyase (adding water;L-threonine-forming); O-phospho-L-homoserine phospho-lyase (adding water); threonine synthase; threonine synthetase; threoninesynthase): H2O + O-Phospho-L-homoserine = Phosphate + L-Threonine
- ModelSEED rxn31088 (THRESYN-RXN; O-Phospho-L-homoserine phospho-lyase (adding water); O-phospho-L-homoserine phosphate-lyase (adding water, L-threonine-forming); O-phospho-L-homoserine phosphate-lyase (adding water;L-threonine-forming); O-phospho-L-homoserine phospho-lyase (adding water); reac_1348; threonine synthase; threonine synthetase; threoninesynthase): H2O + O-Phospho-L-homoserine = Phosphate + L-Threonine
- VMH THRS: Water + O-phosphonato-L-homoserine(2-) => hydrogenphosphate + L-threonine
